A KEGG ortholog group

## Reactions catalysed
  ATP + (S)-Malate + CoA <=> ADP + Orthophosphate + L-Malyl-CoA (R01256)

## Pathways
  Glyoxylate and dicarboxylate metabolism (map00630)
  Methane metabolism (map00680)
  Metabolic pathways (map01100)
  Microbial metabolism in diverse environments (map01120)
  Carbon metabolism (map01200)

## Modules
  Formaldehyde assimilation, serine pathway (M00346)

## Functional classification
  Enzymes > 6. Ligases > 6.2  Forming carbon-sulfur bonds > 6.2.1  Acid-thiol ligases > 6.2.1.9  malate---CoA ligase

Name of this ortholog: malate-CoA ligase subunit beta
KEGG ortholog K14067
Symbol: mtkA
EC: 6.2.1.9

## Cross-references
  GO: 0050074

## References
  Chistoserdova LV and Lidstrom ME. Genetics of the serine cycle in Methylobacterium extorquens AM1: identification, sequence, and mutation of three new genes involved in C1 assimilation, orf4, mtkA, and mtkB. J Bacteriol 176:7398-404 (1994) PMID:7961516
